Class: nuclear hormone receptor

Ligands:
- Approved drug: meclizine (agonist; pEC50 7.6; mouse; PMID 15272053)
- Approved drug: clotrimazole (antagonist; pIC50 6.2; human; PMID 10748001)
- Approved drug: meclizine (antagonist; pIC50 7.2; human; PMID 15272053)
- DL5055 (activator, activation; pEC50 6.5; human; PMID 40145447)
- 5β-pregnane-3,20-dione (agonist; pEC50 6.2; human; PMID 10748001)
- CITCO (agonist, selective; pEC50 7.3; human; PMID 12611900)
- TCPOBOP (agonist, selective; pEC50 7.7; mouse; PMID 10757780)
- androstanol (antagonist, inverse agonist; pIC50 6.4; mouse; PMID 9783588)
- androstenol (antagonist, inverse agonist; pIC50 6.4; mouse; PMID 9783588)

Target: Constitutive androstane receptor
Family: 1I. Vitamin D receptor-like receptors
Genes: human NR1I3; mouse Nr1i3; rat Nr1i3